Reaction: CO2 + Octadecanoyl-ACP + 2 NADP(+) + ACP + H2O = O-(S-hexadecanoylpantetheine-4'-phosphoryl)-L-serine residue + Malonyl-acyl-carrierprotein- + 2 NADPH
Not balanced or not checked.
Compounds:
- CO2 (MNXM13; chebi:16526), CO2, charge 0, SMILES O=C=O
- Octadecanoyl-ACP (MNXM162484; seedM:cpd15268)
- NADP(+) (MNXM5; chebi:58349), C21H25N7O17P3, charge -3, SMILES NC(=O)C1=CC=C[N+]([C@@H]2O[C@H](COP(=O)([O-])OP(=O)([O-])OC[C@H]3O[C@@H](N4C=NC5=C4N=CN=C5N)[C@H](OP(=O)([O-])[O-])[C@@H]3O)[C@@H](O)[C@H]2O)=C1
- ACP (MNXM740696; seedM:cpd11493)
- H2O (WATER; mnx:WATER), H2O, charge 0, SMILES [H]O[H]
- O-(S-hexadecanoylpantetheine-4'-phosphoryl)-L-serine residue (MNXM728537; chebi:78483), C30H55N3O9PS*2, charge -1, SMILES [*]N[C@@H](COP(=O)([O-])OCC(C)(C)[C@@H](O)C(=O)NCCC(=O)NCCSC(=O)CCCCCCCCCCCCCCC)C([*])=O
- Malonyl-acyl-carrierprotein- (MNXM731940; seedM:cpd11492)
- NADPH (MNXM738702; chebi:57783), C21H26N7O17P3, charge -4, SMILES NC(=O)C1=CN([C@@H]2O[C@H](COP(=O)([O-])OP(=O)([O-])OC[C@H]3O[C@@H](N4C=NC5=C4N=CN=C5N)[C@H](OP(=O)([O-])[O-])[C@@H]3O)[C@@H](O)[C@H]2O)C=CC1

The same reaction in each source database:
- ModelSEED: 2 NADPH + 2 H+ + Malonyl-acyl-carrierprotein- + Palmitoyl-ACP = H2O + 2 NADP + CO2 + ACP + Octadecanoyl-ACP

Names: fatty-acyl-ACP synthase (n-C18:0ACP), mitochondrial; FAS180ACPm; fatty-acyl-ACP synthase (n-C18:0ACP)

Source identifiers: ModelSEED rxn09428
MetaNetX MNXR136019
